hyalectan proteoglycan
Organism: Homo sapiens
Source: HGNC, functional category of intercellular communication
Parent category: ecm

Members (4):
ACAN, BCAN, NCAN, VCAN